Data on one enzyme class from the literature (BRENDA)
Reaction: (S)-acetoin = (R)-acetoin

Voloch, M.; Ladisch, M.R.; Rodwell, V.W.; Tsao, G.T. Reduction of acetoin to 2,3-butanediol in Klebsiella pneumoniae: a new model (1983), Biotechnol. Bioeng., 25, 173-183.
Organisms: Klebsiella pneumoniae
Natural substrates and products: DL-Acetoin -> ? (enzyme in reduction of acetoin to 2,3-butanediol)
Substrates and products: D-(-)-Acetoin -> L-(+)-Acetoin (r)

Taylor, M.B.; Juni, E. Stereoisomeric specificities of 2,3-butanediol dehydrogenase (1960), Biochim. Biophys. Acta, 39, 448-457.
Organisms: Aeromonas hydrophila
Natural substrates and products: DL-Acetoin -> ? (enzyme in reduction of acetoin to 2,3-butanediol)
Substrates and products: D-(-)-Acetoin -> L-(+)-Acetoin (r)

Enzyme: EC 5.1.2.4: acetoin racemase.
Class: Isomerases > Racemases and epimerases > Acting on hydroxy acids and derivatives
Synonyms: Acetylmethylcarbinol racemase, Racemase, acetoin
KEGG pathways: Biosynthesis of secondary metabolites; Butanoate metabolism